MNXR193923: reaction in the MetaNetX namespace

Reaction: 4 NADH + 4 Cu(2+) + O2 = 4 Cu(+) + 4 NAD(+) + 2 H2O
Mass and charge balanced.
Compounds:
- NADH (MNXM10; chebi:57945), C21H27N7O14P2, charge -2, SMILES NC(=O)C1=CN([C@@H]2O[C@H](COP(=O)([O-])OP(=O)([O-])OC[C@H]3O[C@@H](N4C=NC5=C4N=CN=C5N)[C@H](O)[C@@H]3O)[C@@H](O)[C@H]2O)C=CC1
- Cu(2+) (MNXM731166; chebi:29036), Cu, charge 2, SMILES [Cu+2]
- O2 (MNXM735438; chebi:15379), O2, charge 0, SMILES O=O
- Cu(+) (MNXM734750; chebi:49552), Cu, charge 1, SMILES [Cu+]
- NAD(+) (MNXM8; chebi:57540), C21H26N7O14P2, charge -1, SMILES NC(=O)C1=CC=C[N+]([C@@H]2O[C@H](COP(=O)([O-])OP(=O)([O-])OC[C@H]3O[C@@H](N4C=NC5=C4N=CN=C5N)[C@H](O)[C@@H]3O)[C@@H](O)[C@H]2O)=C1
- H2O (WATER; mnx:WATER), H2O, charge 0, SMILES [H]O[H]

The same reaction in each source database:
- MetaCyc RXN0-7363: 4 Cu2+ + dioxygen + 4 NADH => 4 Cu+ + 2 H2O + 4 NAD+
